Organism: Chlorobaculum parvum (strain DSM 263 / NCIMB 8327) (Chlorobium vibrioforme subsp. thiosulfatophilum)

Sub-pathway: AMP from ADP
Step 1 of 1: Adenylate kinase, gene adk (Cpar_1126), UniProt B3QNN0, EC 2.7.4.3
  AMP + ATP = 2 ADP [RHEA:12973]
  Location: Cytoplasm
  Evidence for the pathway: by sequence model

Sub-pathway: AMP from adenine
Step 1 of 1: Adenine phosphoribosyltransferase, gene apt (Cpar_1742), UniProt B3QQD1, EC 2.4.2.7
  AMP + diphosphate = 5-phospho-alpha-D-ribose 1-diphosphate + adenine [RHEA:16609]
  Location: Cytoplasm
  Evidence for the pathway: by sequence model

Pathway: AMP biosynthesis via salvage pathway (purine metabolism) in Chlorobaculum parvum (strain DSM 263 / NCIMB 8327) (Chlorobium vibrioforme subsp. thiosulfatophilum).
